F igure  8.—
Three α-Subunits of Heterotrimeric G Proteins and an Adenylyl Cyclase Have Distinct Roles in Fruiting Body Development in the Homothallic Fungus Sordaria macrospora. Jens Kamerewerd, et al. Genetics. 2008 Sep;180(1):191-206. PMC2535674, F8

A model for the predicted G protein α-subunit signaling in S. macrospora. GSA1 and GSA2 propagate signals within the pheromone signaling pathway, in which GSA1 is the predominant regulator of fruiting body development upstream of the STE12 transcription factor. GSA3 and SAC1 act on sexual development in a less characterized, parallel signaling pathway. Putative myristoylation of Gα-subunits GSA1 and GSA3 is indicated by tails. Putative farnesylation of PPG2 is shown by a serrated tail.
